Pathway figure: Rate of Tuberization of Full-Length St BEL5 Transgenic Lines.Previous work on the analysis of transgenic lines that overexpressed St BEL5 was done with the coding sequence only (A) ()
Paper: Dynamics of a Mobile RNA of Potato Involved in a Long-Distance Signaling Pathway. Anjan K. Banerjee, et al. Plant Cell. 2006 Dec;18(12):3443-3457. PMC1785412, Figure 5

Caption: Rate of Tuberization of Full-Length St BEL5 Transgenic Lines.Previous work on the analysis of transgenic lines that overexpressed St BEL5 was done with the coding sequence only (A) (). In this experiment, transgenic lines overexpressing the full-length St BEL5 transcript (A), including ∼650 nucleotides of the UTRs (accession number AF406697) were tested. Line 7540 is nontransformed S. tuberosum ssp andigena. Evaluations were performed on 10 plants per line cultured on Murashige and Skoog (MS) medium with 6% sucrose (B). Plants were scored for time to tuber formation under LDs (earliness), number of tubers after 14 LDs, and total tuber yield after 56 d under SD conditions in vitro. The greenhouse LD experiment was with soil-grown plants. The top five lines (asterisks) tuberized as soil-grown plants in 10-cm pots after 8 weeks under LD conditions in the greenhouse. Most of these tubers ranged from 1.5 to 2.5 cm in diameter (C). Overexpression lines of the coding sequence only () did not form tubers under LDs even after 6 months in the greenhouse. The means of the St BEL5-FL lines for earliness, tuber number, and yield were significantly greater than the 7540 control plants at P = 0.05 (Fisher's test), and this difference is designated by the letters a or b. ND, not detected.
